SIRT2 protein (gene SIRT2, UniProt A6QP26, BMDBP02259)

Organism: Bos taurus
Type: enzyme
General function: Transcription

Associated metabolites
NAD; Zinc